A biochemical reaction

[Equation]
3-Guanidinopropanoate + H2O <=> beta-Alanine + Urea

[Compounds]
* H2O (C00001, H2O)
* Urea (C00086, CH4N2O)
* beta-Alanine (C00099, C3H7NO2)
* 3-Guanidinopropanoate (C03065, C4H9N3O2)

[Substrate-product pairs]
* beta-Alanine / 3-Guanidinopropanoate (RC00024)
* Urea / 3-Guanidinopropanoate (RC00329)

Name of this reaction: 3-guanidinopropanoate amidinopropionase
KEGG reaction R00913

[Enzymes]
* guanidinopropionase (EC 3.5.3.17)

[Cross-references]
* RHEA: 16032
